putative aminotransferase
KEGG ortholog K24259
Symbol: wbuX

Reactions catalysed
- UDP-N-acetyl-beta-L-fucosamine <=> UDP-2,6-dideoxy-2-acetamidino-beta-L-galactose (R12584)

Pathways
- O-Antigen nucleotide sugar biosynthesis (map00541)
- Metabolic pathways (map01100)
- Biosynthesis of nucleotide sugars (map01250)

Cross-references
- RN: R12584

References
- Feng L et al. Structural and genetic characterization of enterohemorrhagic Escherichia coli O145 O antigen and development of an O145 serogroup-specific PCR assay. J Bacteriol 187:758-64 (2005) doi:10.1128/JB.187.2.758-764.2005
